butyrylcholine
Erythrocebus patas, Comparative Toxicogenomics Database, MeSH C017100

Interactions in context:
- BCHE protein results in increased hydrolysis of butyrylcholine (PMID 4985882)
- Succinylcholine inhibits the reaction [BCHE protein results in increased hydrolysis of butyrylcholine] (PMID 4985882)
